General schematic of (phospho‐)lipid biosynthesis pathways representing all domains of life, divided into 3 sections: Lipid tail synthesis (1A–D), lipid backbone coupling (2A and 3A), and headgroup modification (4A–B and 5A–B)
Exploring lipid diversity and minimalism to define membrane requirements for synthetic cells. Sergiy Gan, et al. FEBS Lett. 2025 Aug 11;599(24). PMC12720230, F2

General schematic of (phospho‐)lipid biosynthesis pathways representing all domains of life, divided into 3 sections: Lipid tail synthesis (1A–D), lipid backbone coupling (2A and 3A), and headgroup modification (4A–B and 5A–B). In the first stage, short water‐soluble carbon chains are assembled through multiple rounds of elongation—primarily mediated by the FASII enzyme system in Bacteria and Eukarya (1A), or by the mevalonate pathway in Archaea (1B). Alternatively, fatty acids (FAs) can be taken up directly from the environment, bypassing the complex de novo synthesis process (1B‐C). Subsequently, the acyl chain is coupled to a glycerol‐phosphate backbone to form the first glycerophospholipid precursor, lysophosphatidic acid (LPA) (2A). Addition of a second acyl chain to the backbone yields phosphatidic acid (PA), the central precursor of most phospholipids (3A). Finally, a wide variety of headgroups—such as sugars, amino acids, alcohols, and amines—are attached to the lipid backbone, diversifying the lipidome to suit specific cellular needs (4A–B, 5A–B). Abbreviations: ACP, acyl carrier protein; AX, archaeol phosphate with variable headgroup X; AY, archaeol with variable headgroup Y; CoA, coenzyme A; CDP‐archaeol, cytidine diphosphate archaeol; CDP‐DAG, cytidine diphosphate diacylglycerol; CMP, cytidine monophosphate; CTP, cytidine triphosphate; PX, diacylglycerol phosphate with variable headgroup X; PY, diacylglycerol with variable headgroup Y; DGGGP, digeranylgeranylglyceryl phosphate; GGPP, geranylgeranyl diphosphate; GGGP, geranylgeranylglyceryl phosphate; G1P, glycerol‐1‐phosphate; G3P, glycerol‐3‐phosphate; LPA, lysophosphatidic acid; FASII, multi‐enzyme protein fatty acid synthase; PA, phosphatidic acid. Created with Inkscape (version 1.2.1) and ChemDraw Professional (version 23.0.1.10)
